Saad2017 - immune checkpoint and BCG in superficial bladder cancer (BioModels BIOMD0000000746, file Saad2017-no treatment.xml)

Organism: Homo sapiens
Publication: PMID 29312460
Annotated as: GO:0002418, EFO:0000292

The paper describes a model on the Dynamics of Immune Checkpoints, Immune System, and BCG in the Treatment of Superficial Bladder Cancer. Created by COPASI 4.25 (Build 207)
This model is described in the article: Dynamics of Immune Checkpoints, Immune System, and BCG in the Treatment of Superficial Bladder Cancer Farouk Tijjani Saad, Evren Hincal, and Bilgen Kaymakamzade Computational and Mathematical Methods in Medicine, vol. 2017, no. 3573082
Abstract:
This paper aims to study the dynamics of immune suppressors/checkpoints, immune system, and BCG in the treatment of superficial bladder cancer. Programmed cell death protein-1 (PD-1), cytotoxic T-lymphocyte-associated antigen 4 (CTLA4), and transforming growth factor-beta (TGF-b) are some of the examples of immune suppressors/checkpoints. They are responsible for deactivating the immune system and enhancing immunological tolerance. Moreover, they categorically downregulate and suppress the immune system by preventing and blocking the activation of T-cells, which in turn decreases autoimmunity and enhances self- tolerance. In cancer immunotherapy, the immune checkpoints/suppressors prevent and block the immune cells from attacking, spreading, and killing the cancer cells, which leads to cancer growth and development. We formulate a mathematical model that studies three possible dynamics of the treatment and establish the effects of the immune checkpoints on the immune system and the treatment at large. Although the effect cannot be seen explicitly in the analysis of the model, we show it by numerical simulations.

Compartments: bladder cancer tme (size 1) NCIT:C94498, NCIT:C2901

Species
- C: initial 100000; CL:0001064; BTO:0000362. cancer cell
- E: initial 0; NCIT:C28241. effector cell
- B: initial 0; NCIT:C85546. BCG
- P: initial 0; UniProt P01137 TGFB1; UniProt P16410 CTLA4; UniProt Q15116 PDCD1. immune checkpoint/suppressor

Reactions
1. cancer growth: (nothing) => C
   rate = bladder_cancer_tme * cancer_growth_0(r, C)
   GO:0008283
2. cancer killing: C => (nothing)
   modifiers: E (raises the rate), P (lowers the rate)
   rate = bladder_cancer_tme * cancer_killing_0(alpha1, E, C, P, k)
   GO:0008219, GO:0001909
3. effector activation by cancer: (nothing) => E
   modifiers: C (raises the rate), P (lowers the rate)
   rate = bladder_cancer_tme * effector_activation(a1, C, E, P, k)
   GO:0070661, GO:0008283
4. effector activation by BCG: (nothing) => E
   modifiers: B (raises the rate), P (lowers the rate)
   rate = bladder_cancer_tme * effector_activation(a2, B, E, P, k)
   GO:0008283, GO:0070661
5. effector depletion by cancer: E => (nothing)
   modifier: C (raises the rate)
   rate = bladder_cancer_tme * effector_depletion_by_cancer_0(alpha2, E, C)
   GO:0008219
6. effector death: E => (nothing)
   rate = bladder_cancer_tme * u1 * E
   GO:0008219
7. BCG death: B => (nothing)
   rate = bladder_cancer_tme * u2 * B
   GO:0008219
8. BCG killing by effector: B => (nothing)
   modifier: E (raises the rate)
   rate = bladder_cancer_tme * BCG_degradation(alpha3, E, B)
   GO:0001909, GO:0008219
9. checkpoint source: (nothing) => P
   rate = bladder_cancer_tme * Constant_flux__irreversible(delta)
   NCIT:C18103
10. checkpoint decay: P => (nothing)
   rate = bladder_cancer_tme * u3 * P
   NCIT:C18104

Functions
- Constant_flux__irreversible(v) = v
- BCG_degradation(alpha3, E, B) = alpha3 * E * B
- cancer_growth_0(r, C) = r * C
- effector_depletion_by_cancer_0(alpha2, E, C) = alpha2 * E * C
- cancer_killing_0(alpha1, E, C, P, k) = alpha1 * E * C / (P + k)
- effector_activation(a, modifier, E, P, k) = a * modifier * E / (P + k)

Parameters
r = 0.0033 1/d; alpha1 = 1.1e-07 1/d; k = 2000 1; a1 = 0.25 1/d; a2 = 0.052 1/d; delta = 151932 1/d; alpha2 = 3.45e-10 1/d; u1 = 0.041 1/d; u2 = 0.1 1/d; alpha3 = 1.25e-07 1/d; u3 = 166.32 1/d